# Mefenamic Acid Action Pathway (SMP0000109, PW000261)

Organism: Homo sapiens
Category: Metabolite Pathway / Drug Action

## Summary
Mefenamic acid (also named Ponstel) is a nonsteroidal anti-inflammatory drug (NSAID). It can be used to relieve pain (analgesic) and reduce fever (antipyretic). Mefenamic acid can block prostaglandin synthesis by the action of inhibition of prostaglandin G/H synthase 1 and 2. Prostaglandin G/H synthase 1 and 2 catalyze the arachidonic acid to prostaglandin G2, and also catalyze prostaglandin G2 to prostaglandin H2 in the metabolism pathway. Since prostaglandin is the messenger molecules in the process of inflammation; hence, inhibition of prostaglandin synthesis can reduce the pain, fever and inflammation.

## Reactions
1. PC(14:0/20:4(5Z,8Z,11Z,14Z)) + Water <=> LysoPC(14:0/0:0) + Arachidonic acid; catalyst: Cytosolic phospholipase A2 beta (PLA2G4B); EC 3.1.1.4; in Cytoplasm
2. Arachidonic acid + Oxygen + NADPH => Water + NADP + 20-Hydroxyeicosatetraenoic acid; catalyst: Leukotriene-B(4) omega-hydroxylase 2 (CYP4F3); in Endoplasmic Reticulum
3. Oxygen + Arachidonic acid => 12(S)-HPETE; catalyst: Arachidonate 12-lipoxygenase, 12S-type (ALOX12); in Cytoplasm
4. 12(S)-HPETE => 12(S)-HETE; spontaneous; in Endoplasmic Reticulum
5. 12(S)-HPETE => 12-KETE; spontaneous; in Endoplasmic Reticulum
6. Oxygen + Arachidonic acid => 15(S)-HPETE; catalyst: Arachidonate 15-lipoxygenase (ALOX15); in Cytoplasm
7. 15(S)-HPETE => 5,6-Epoxytetraene; spontaneous; in Endoplasmic Reticulum
8. 5,6-Epoxytetraene => Leukotriene A4; spontaneous; in Endoplasmic Reticulum
9. Water + Leukotriene A4 => Leukotriene B4; catalyst: Leukotriene A-4 hydrolase (LTA4H); EC 3.3.2.6; in Cytoplasm
10. Oxygen + NADPH + Leukotriene B4 => Water + 20-Hydroxy-leukotriene B4 + NADP; catalyst: Leukotriene-B(4) omega-hydroxylase 1 (CYP4F2); in Endoplasmic Reticulum Membrane
11. 20-Hydroxy-leukotriene B4 => 20-Carboxy-leukotriene B4; spontaneous; in Endoplasmic Reticulum
12. Leukotriene B4 => 12-Keto-leukotriene B4; spontaneous; in Endoplasmic Reticulum Membrane
13. Leukotriene A4 + Glutathione => Leukotriene C4; catalyst: Leukotriene C4 synthase (LTC4S); EC 4.4.1.20; in Endoplasmic Reticulum Membrane
14. Water + Leukotriene C4 => Leukotriene D4 + L-Glutamic acid; catalyst: Gamma-glutamyltranspeptidase 1 (GGT1); in Cytoplasm
15. 15(S)-HPETE + 2 Glutathione => Water + Oxidized glutathione + 15(S)-HETE; catalyst: Glutathione peroxidase 1 (GPX1); EC 1.11.1.9; in Cytoplasm
16. 15(S)-HPETE + Oxygen => Water + 15H-11,12-EETA; catalyst: Cytochrome P450 2C8 (CYP2C8); EC 1.14.14.1; in Endoplasmic Reticulum Membrane
17. Oxygen + 15H-11,12-EETA => Water + 11,12,15-THETA; catalyst: Cytochrome P450 2C8 (CYP2C8); EC 1.14.14.1; in Endoplasmic Reticulum Membrane
18. 15(S)-HPETE + Oxygen => Water + 11H-14,15-EETA; catalyst: Cytochrome P450 2C8 (CYP2C8); EC 1.14.14.1; in Endoplasmic Reticulum Membrane
19. Oxygen + 11H-14,15-EETA => Water + 11,14,15-THETA; catalyst: Cytochrome P450 2C8 (CYP2C8); EC 1.14.14.1; in Endoplasmic Reticulum Membrane
20. Oxygen + Arachidonic acid => 8(S)-HPETE; catalyst: Arachidonate 15-lipoxygenase B (ALOX15B); in Cytoplasm
21. 8(S)-HPETE => 8-HETE; spontaneous; in Endoplasmic Reticulum
22. Arachidonic acid + Oxygen => Water + 20-Hydroxyeicosatetraenoic acid; catalyst: Cytochrome P450 4F8 (CYP4F8) in Endoplasmic Reticulum, Cytochrome P450 2U1 (CYP2U1), Cytochrome P450 4A11 (CYP4A11); EC 1.14.15.3; in Endoplasmic Reticulum Membrane
23. Arachidonic acid => 8-Isoprostane; spontaneous; in Endoplasmic Reticulum
24. 8-Isoprostane => 2,3-Dinor-8iso prostaglandin F1α; spontaneous; in Endoplasmic Reticulum
25. 8-Isoprostane => 2,3-Dinor-8iso prostaglandin F2α; spontaneous; in Endoplasmic Reticulum
26. Oxygen + Arachidonic acid => Water + 5,6-Epoxy-8,11,14-eicosatrienoic acid; catalyst: Cytochrome P450 2B6 (CYP2B6); EC 1.14.13.-; in Endoplasmic Reticulum Membrane
27. Water + 5,6-Epoxy-8,11,14-eicosatrienoic acid => 5,6-DHET; catalyst: Epoxide hydratase 2 (EPHX2); in Cytoplasm
28. Oxygen + Arachidonic acid => Water + 8,9-Epoxyeicosatrienoic acid; catalyst: Cytochrome P450 2B6 (CYP2B6); EC 1.14.13.-; in Endoplasmic Reticulum Membrane
29. Water + 8,9-Epoxyeicosatrienoic acid => 8,9-DiHETrE; catalyst: Epoxide hydratase 2 (EPHX2); in Cytoplasm
30. Oxygen + Arachidonic acid => Water + 5-HPETE; catalyst: Arachidonate 5-lipoxygenase (ALOX5); EC 1.13.11.34; in Cytoplasm
31. 5-HPETE + 2 Glutathione => 5-HETE + Water + Oxidized glutathione; catalyst: Glutathione peroxidase 1 (GPX1); EC 1.11.1.9; in Cytoplasm
32. 5-HETE => 5-KETE; spontaneous; in Endoplasmic Reticulum
33. Oxygen + 5-HPETE => Water + Leukotriene A4; catalyst: Arachidonate 5-lipoxygenase (ALOX5); EC 1.13.11.34; in Cytoplasm
34. Oxygen + Arachidonic acid => 19(S)-HETE + Water; catalyst: Cytochrome P450 2U1 (CYP2U1), Cytochrome P450 2J2 (CYP2J2), Cytochrome P450 2E1 (CYP2E1); in Endoplasmic Reticulum Membrane
35. Oxygen + Arachidonic acid => 12(R)-HPETE; catalyst: Arachidonate 12-lipoxygenase, 12R-type (ALOX12B); EC 1.13.11.-; in Endoplasmic Reticulum Membrane
36. 12(R)-HPETE => 12(R)-HETE; spontaneous; in Endoplasmic Reticulum
37. Oxygen + Arachidonic acid => Water + 11,12-Epoxyeicosatrienoic acid; catalyst: Cytochrome P450 2B6 (CYP2B6); EC 1.14.13.-; in Endoplasmic Reticulum Membrane
38. 11,12-Epoxyeicosatrienoic acid + Water => 11,12-DiHETrE; catalyst: Epoxide hydratase 2 (EPHX2); in Cytoplasm
39. Oxygen + Arachidonic acid => Water + 16(R)-HETE; catalyst: Cytochrome P450 2C8 (CYP2C8); EC 1.14.14.1; in Endoplasmic Reticulum Membrane
40. Oxygen + Arachidonic acid => Water + 14,15-Epoxy-5,8,11-eicosatrienoic acid; catalyst: Cytochrome P450 2B6 (CYP2B6); EC 1.14.13.-; in Endoplasmic Reticulum Membrane
41. 14,15-Epoxy-5,8,11-eicosatrienoic acid + Water => 14,15-DiHETrE; catalyst: Epoxide hydratase 2 (EPHX2); in Cytoplasm
42. 2 Oxygen + Arachidonic acid => Prostaglandin G2; catalyst: Prostaglandin G/H synthase 2 (PTGS2), Prostaglandin G/H synthase 1 (PTGS1); EC 1.14.99.1; in Endoplasmic Reticulum Membrane
43. Prostaglandin G2 => Water + Prostaglandin H2; catalyst: Prostaglandin G/H synthase 2 (PTGS2), Prostaglandin G/H synthase 1 (PTGS1); EC 1.14.99.1; in Endoplasmic Reticulum Membrane
44. Prostaglandin H2 => Thromboxane A2; catalyst: Thromboxane-A synthase (TBXAS1); EC 5.3.99.5; in Endoplasmic Reticulum Membrane
45. Thromboxane A2 => Thromboxane B2; spontaneous; in Endoplasmic Reticulum
46. Thromboxane B2 => 11-Dehydro-thromboxane B2; spontaneous; in Endoplasmic Reticulum
47. Prostaglandin H2 => Prostaglandin I2; catalyst: Prostacyclin synthase (PTGIS); EC 5.3.99.4; in Endoplasmic Reticulum Membrane
48. Prostaglandin I2 => 6-Keto-prostaglandin F1a; spontaneous; in Endoplasmic Reticulum
49. 6-Keto-prostaglandin F1a => 6-Ketoprostaglandin E1; spontaneous; in Endoplasmic Reticulum
50. Prostaglandin H2 => Prostaglandin E2; catalyst: Prostaglandin E synthase (PTGES); EC 5.3.99.3; in Endoplasmic Reticulum Membrane
51. Prostaglandin E2 + NADPH => Prostaglandin F2a + NADP; catalyst: Carbonyl reductase [NADPH] 1 (CBR1); in Cytoplasm
52. Prostaglandin E2 => Prostaglandin A2; spontaneous; in Endoplasmic Reticulum
53. Prostaglandin A2 => Prostaglandin-c2; spontaneous; in Endoplasmic Reticulum
54. Prostaglandin-c2 => Prostaglandin B2; spontaneous; in Endoplasmic Reticulum
55. Prostaglandin H2 => Prostaglandin D2; catalyst: Prostaglandin-H2 D-isomerase (PTGDS); EC 5.3.99.2; in Cytoplasm
56. Prostaglandin D2 => Prostaglandin J2; spontaneous; in Endoplasmic Reticulum
57. Prostaglandin J2 => δ-12-Prostaglandin J2; spontaneous; in Endoplasmic Reticulum
58. δ-12-Prostaglandin J2 => 15-Deoxy-d-12,14-PGJ2; spontaneous; in Endoplasmic Reticulum
59. Prostaglandin D2 + NADPH => 11-Epi-PGF2a + NADP; catalyst: Aldo-keto reductase family 1 member C3 (AKR1C3); in Cytoplasm
60. Prostaglandin H2 => Prostaglandin F2a; catalyst: Prostamide/prostaglandin F synthase (PRXL2B); EC 1.11.1.20; in Cytoplasm

## Regulation
Inhibition (-): Prostaglandin G/H synthase 1 (PTGS1) [Endoplasmic Reticulum]; Mefenamic Acid Inhibition of Prostaglandin G/H synthase 1; Mefenamic acid [Endoplasmic Reticulum]
Inhibition (-): Prostaglandin G/H synthase 2 (PTGS2) [Endoplasmic Reticulum]; Mefanamic Acid Inhibition of Prostaglandin G/H synthase 2; Mefenamic acid [Endoplasmic Reticulum]

## Linked pathways
Mefenamic Acid Inhibition of Prostaglandin G/H synthase 1; Mefanamic Acid Inhibition of Prostaglandin G/H synthase 2

## Proteins
Cytochrome P450 4A11 (CYP4A11, Q02928); Aldo-keto reductase family 1 member C3 (AKR1C3, P42330); Leukotriene C4 synthase (LTC4S, Q16873); Glutathione peroxidase 1 (GPX1, P07203); Cytochrome P450 2U1 (CYP2U1, Q7Z449); Cytochrome P450 2E1 (CYP2E1, P05181); Cytochrome P450 2B6 (CYP2B6, P20813); Cytochrome P450 4F8 (CYP4F8, P98187); Cytochrome P450 2J2 (CYP2J2, P51589); Cytochrome P450 2C8 (CYP2C8, P10632); Prostaglandin-H2 D-isomerase (PTGDS, P41222); Thromboxane-A synthase (TBXAS1, P24557); Prostaglandin E synthase (PTGES, O14684); Carbonyl reductase [NADPH] 1 (CBR1, P16152); Cytosolic phospholipase A2 beta (PLA2G4B, P0C869); Prostacyclin synthase (PTGIS, Q16647); Bifunctional epoxide hydrolase 2 (EPHX2, P34913); Gamma-glutamyltranspeptidase 1 (GGT1, P19440); Leukotriene-B(4) omega-hydroxylase 2 (CYP4F3, Q08477); Leukotriene-B(4) omega-hydroxylase 1 (CYP4F2, P78329); Leukotriene A-4 hydrolase (LTA4H, P09960); Prostamide/prostaglandin F synthase (PRXL2B, Q8TBF2); Arachidonate 15-lipoxygenase (ALOX15, P16050); Arachidonate 12-lipoxygenase, 12S-type (ALOX12, P18054); Arachidonate 15-lipoxygenase B (ALOX15B, O15296); Prostaglandin G/H synthase 1 (PTGS1, P23219); Prostaglandin G/H synthase 2 (PTGS2, P35354); Arachidonate 5-lipoxygenase (ALOX5, P09917); Arachidonate 12-lipoxygenase, 12R-type (ALOX12B, O75342)

## Metabolites
11,12,15-THETA; 11,12-DiHETrE; 11,12-Epoxyeicosatrienoic acid; 11,14,15-THETA; 11-Dehydro-thromboxane B2; 11-Epi-PGF2a; 11H-14,15-EETA; 12(R)-HETE; 12(R)-HPETE; 12(S)-HETE; 12(S)-HPETE; 12-KETE; 12-Keto-leukotriene B4; 14,15-DiHETrE; 14,15-Epoxy-5,8,11-eicosatrienoic acid; 15(S)-HETE; 15(S)-HPETE; 15-Deoxy-d-12,14-PGJ2; 15H-11,12-EETA; 16(R)-HETE; 19(S)-HETE; 2,3-Dinor-8iso prostaglandin F1α; 2,3-Dinor-8iso prostaglandin F2α; 20-Carboxy-leukotriene B4; 20-Hydroxy-leukotriene B4; 20-Hydroxyeicosatetraenoic acid; 5,6-DHET; 5,6-Epoxy-8,11,14-eicosatrienoic acid; 5,6-Epoxytetraene; 5-HETE; 5-HPETE; 5-KETE; 6-Keto-prostaglandin F1a; 6-Ketoprostaglandin E1; 8(S)-HPETE; 8,9-DiHETrE; 8,9-Epoxyeicosatrienoic acid; 8-HETE; 8-Isoprostane; Arachidonic acid; Glutathione; L-Glutamic acid; Leukotriene A4; Leukotriene B4; Leukotriene C4; Leukotriene D4; LysoPC(14:0/0:0); Mefenamic acid; NADP; NADPH; Oxidized glutathione; Oxygen; PC(14:0/20:4(5Z,8Z,11Z,14Z)); Prostaglandin A2; Prostaglandin B2; Prostaglandin D2; Prostaglandin E2; Prostaglandin F2a; Prostaglandin G2; Prostaglandin H2; Prostaglandin I2; Prostaglandin J2; Prostaglandin-c2; Thromboxane A2; Thromboxane B2; Water; δ-12-Prostaglandin J2

## References
PMID 2512924, PMID 1907252, PMID 1734857, PMID 8181472, PMID 8473346, PMID 1380156, PMID 10492403, PMID 10860554, PMID 10833273, PMID 3654641, PMID 2821541, PMID 7628486, PMID 8052639, PMID 7937884, PMID 8626689, PMID 2904146, PMID 2907498, PMID 2563599, PMID 10220143, PMID 12496980, PMID 3658677, PMID 8185632